Text mining of the figure suggests these Homo sapiens genes: CXCL1, CTNNB1, STAT3, HP, PTGER4, TGFB1, CDH1

Caption: Role of the microbiota in GI carcinogenesis. (A) A HFD impacts microbiota composition resulting in Clostridium abundance and Lactobacillus, Escherichia, and Shigella depletion and acceleration in esophageal tumor development. The oral P gingivalis pathogen alters the esophageal mucosal environment, resulting in epithelial mesenchymal transition induction and enhanced metabolic glucose uptake. (B) Gastric colonization of INS-GAS (insulin-gastrin) mice with an intestinal flora (including Clostridium, Lactobacillus, and Bacteroides species) in combination with H pylori infection induced a strong inflammation as characterized by an increased expression of IL11 and the cancer-related genes Ptger4 and Tgf-β and the development of spasmolytic polypeptide-expressing metaplasia (SPEM), possibly mediated by the yes-associated protein 1 (YAP1)., , In GC, a HFD induces gastric dysbiosis (characterized by increased Lactobacillus abundance), intestinal metaplasia, the expression of leptin, phosphorylated leptin receptor and STAT3 and intracellular β-catenin accumulation., (C) In the context of CRC, certain microbes such as pks + E coli, P anaerobius, and B fragilis are able to produce toxins that can influence carcinogenic processes. These include the induction of the DNA damage checkpoint pathway and proinflammatory responses, TLR interaction, impairment of the antitumor T-cell response, nuclear factor-κB (NF-κB), and Wnt/β-catenin pathway activation, further promoting cell proliferation., , , , , CCL, chemokin (C-C motif) ligand; c-MYC, MYC proto-oncogene; CXCR2, C-X-C motif chemokine receptor 2; EMT, epithelial-mesenchymal transition; G-CSF, granulocyte colony-stimulating factor; Hp, H pylori; MUC4, mucin 4; PCWBR2, putative cell wall binding repeat 2; rASF, restricted altered Schaedler's flora; ROS, reactive oxygen species; STAT3, signal transducer and activator of transcription 3.
Paper: The Role of Microbiota in Gastrointestinal Cancer and Cancer Treatment: Chance or Curse?. Annemieke Smet, et al. Cell Mol Gastroenterol Hepatol. 2022;13(3):857-874. PMC8803618, F3
Pathway figure: Microbiota in Gastrointestinal Cancer and Cancer Treatment: Chance or Curse?
